dePillis2003 - The dynamics of an optimally controlled tumor model: A case study (BioModels BIOMD0000000909)

Organism: Homo sapiens
Publication: doi:10.1016/S0895-7177(03)00133-X, doi:10.1007/bf02460644
Annotated as: NCIT:C48686

  The dynamics of an optimally controlled tumor model: A case study L.GDe Pillisab ARadunskayaa https://doi.org/10.1016/S0895-7177(03)00133-X
Abstract
We present a phase-space analysis of a mathematical model of tumor growth with an immune response and chemotherapy. We prove that all orbits are bounded and must converge to one of several possible equilibrium points. Therefore, the long-term behavior of an orbit is classified according to the basin of attraction in which it starts. The addition of a drug term to the system can move the solution trajectory into a desirable basin of attraction. We show that the solutions of the model with a time-varying drug term approach the solutions of the system without the drug once traatment has stopped. We present numerical experiments in which optimal control therapy is able to drive the system into a desirable basin of attraction, whereas traditional pulsed chemotherapy is not.  

Compartments: compartment (size 1)

Species
- N: initial 1
- T: initial 0.25; NCIT:C12922
- I: initial 0.15; NCIT:C12735
- u: initial 0; NCIT:C2252

Reactions
1. Presence of Normal Cell: (nothing) => N
   rate = compartment * Function_for_presence_of_normal_cell(r2, N, b2)
   NCIT:C12508
2. Normal cells attacked and removed: N => (nothing)
   modifiers: T (raises the rate), u (raises the rate)
   rate = compartment * Function_for_normal_cells_attacked_and_removed(c4, T, N, a3, u)
   NCIT:C12508
3. Induction of tumor cell: (nothing) => T
   rate = compartment * Function_for_induction_of_tumor_cell(r1, T, b1)
   GO:0002355
4. Tumor cells removed by immune system: T => (nothing)
   modifiers: I (raises the rate), N (raises the rate), u (raises the rate)
   rate = compartment * Function_for_Tumor_cells_removed_by_immune_system(c2, I, T, c3, N, a2, u)
   GO:0002347
5. Initiation immune response against tumor: (nothing) => I
   modifier: T (raises the rate)
   rate = compartment * Function_for_initiation_of_immune_response_against_cancer(s, p, I, T, alpha)
   GO:0031294
6. Removal of immune response components: I => (nothing)
   modifiers: T (raises the rate), u (raises the rate)
   rate = compartment * Function_for_removal_of_immune_response_components(c1, I, T, d1, a1, u)
   GO:0002347
7. Increase in amount of drug at tumor site: (nothing) => u
   rate = compartment * Function_for_increase_in_the_chemotherapeutic_drug_at_tumor_site(v)
   GO:0008144
8. Decrease of chemotherapeutic drug at tumor site: u => (nothing)
   rate = compartment * Function_for_decrease_in_chemotherapeutic_drug_at_tumor_site(d2, u)
   GO:0008144

Functions
- Function_for_presence_of_normal_cell(r2, N, b2) = r2 * N * (1 - b2 * N)
- Function_for_Tumor_cells_removed_by_immune_system(c2, I, T, c3, N, a2, u) = c2 * I * T + c3 * T * N + a2 * (1 - exp(-u)) * T
- Function_for_initiation_of_immune_response_against_cancer(s, p, I, T, alpha) = s + p * I * T / (alpha + T)
- Function_for_normal_cells_attacked_and_removed(c4, T, N, a3, u) = c4 * T * N + a3 * (1 - exp(-u)) * N
- Function_for_induction_of_tumor_cell(r1, T, b1) = r1 * T * (1 - b1 * T)
- Function_for_increase_in_the_chemotherapeutic_drug_at_tumor_site(v) = v
- Function_for_decrease_in_chemotherapeutic_drug_at_tumor_site(d2, u) = d2 * u
- Function_for_removal_of_immune_response_components(c1, I, T, d1, a1, u) = c1 * I * T + d1 * I + a1 * (1 - exp(-u)) * I

Parameters
a1 = 0.2; a2 = 0.3; a3 = 0.1; b1 = 1; b2 = 1; alpha = 0.3; c1 = 1; c2 = 0.5; c3 = 1; c4 = 1; d1 = 0.2; d2 = 1
r1 = 1.5; r2 = 1; s = 0.33; p = 0.01; v = 0